MNXR183897: methionine--tRNA ligase

Reaction: diphosphate (MNXM11) + AMP (MNXM728294) + L-methionyl-tRNAfmet (MNXM731229) = ATP (MNXM3) + L-methionine (MNXM738804) + a tRNAAla (MNXM89576)
Not balanced or not checked.
Compounds:
- diphosphate (MNXM11; chebi:33019), HO7P2, charge -3, SMILES [H]OP(=O)([O-])OP(=O)([O-])[O-]
- AMP (MNXM728294; chebi:456215), C10H12N5O7P, charge -2, SMILES NC1=NC=NC2=C1N=CN2[C@@H]1O[C@H](COP(=O)([O-])[O-])[C@@H](O)[C@H]1O
- L-methionyl-tRNAfmet (MNXM731229; seedM:cpd27378), C33H44N12O22P3S*, charge -2, SMILES [*]OP(=O)([O-])OC[C@H]1O[C@@H](N2C=CC(N)=NC2=O)[C@H](O)[C@@H]1OP(=O)([O-])OC[C@H]1O[C@@H](N2C=CC(N)=NC2=O)[C@H](O)[C@@H]1OP(=O)([O-])OC[C@H]1O[C@@H](N2C=NC3=C(N)N=CN=C32)[C@H](OC(=O)[C@@H]([NH3+])CCSC)[C@@H]1O
- ATP (MNXM3; chebi:30616), C10H12N5O13P3, charge -4, SMILES NC1=NC=NC2=C1N=CN2[C@@H]1O[C@H](COP(=O)([O-])OP(=O)([O-])OP(=O)([O-])[O-])[C@@H](O)[C@H]1O
- L-methionine (MNXM738804; chebi:57844), C5H11NO2S, charge 0, SMILES CSCC[C@H]([NH3+])C(=O)[O-]
- a tRNAAla (MNXM89576; metacycM:ALA-tRNAs), C28H34N11O21P3*, charge -3, SMILES [*]OP(=O)([O-])OC[C@H]1O[C@@H](N2C=CC(N)=NC2=O)[C@H](O)[C@@H]1OP(=O)([O-])OC[C@H]1O[C@@H](N2C=CC(N)=NC2=O)[C@H](O)[C@@H]1OP(=O)([O-])OC[C@H]1O[C@@H](N2C=NC3=C(N)N=CN=C32)[C@H](O)[C@@H]1O
EC numbers: 6.1.1.10 (methionine--tRNA ligase)

The same reaction in each source database:
- ModelSEED rxn41178: ATP + L-Methionine + ALA-tRNAs = PPi + AMP + H+ + L-methionyl-tRNAfmet
